Pathway: pyridoxal 5'-phosphate salvage
Organism: Burkholderia cenocepacia (strain HI2424)

Class: Cofactor metabolism

Sub-pathway: pyridoxal 5'-phosphate from pyridoxamine 5'-phosphate
Step 1 of 1: Pyridoxine/pyridoxamine 5'-phosphate oxidase, gene pdxH (Bcen2424_2568), UniProt A0K9Z1, EC 1.4.3.5
  pyridoxamine 5'-phosphate + O2 + H2O = pyridoxal 5'-phosphate + H2O2 + NH4(+) [RHEA:15817]
  pyridoxine 5'-phosphate + O2 = pyridoxal 5'-phosphate + H2O2 [RHEA:15149]
  Cofactors: FMN
  Function: Catalyzes the oxidation of either pyridoxine 5'-phosphate (PNP) or pyridoxamine 5'-phosphate (PMP) into pyridoxal 5'-phosphate (PLP).
  Evidence for the pathway: by sequence model

Sub-pathway: pyridoxal 5'-phosphate from pyridoxine 5'-phosphate
Step 1 of 1: Pyridoxine/pyridoxamine 5'-phosphate oxidase, gene pdxH (Bcen2424_2568), UniProt A0K9Z1, EC 1.4.3.5
  pyridoxamine 5'-phosphate + O2 + H2O = pyridoxal 5'-phosphate + H2O2 + NH4(+) [RHEA:15817]
  pyridoxine 5'-phosphate + O2 = pyridoxal 5'-phosphate + H2O2 [RHEA:15149]
  Cofactors: FMN
  Evidence for the pathway: by sequence model
